dGMP(in) + NAD(+)(out) = dGMP(out) + NAD(+)(in)
Rhea reaction RHEA:65416

Left side:
- dGMP [2'-deoxyguanosine 5'-monophosphate(2−)] (inside): CHEBI:57673; formula C10H12N5O7P, charge -2; SMILES Nc1nc2c(ncn2[C@H]2C[C@H](O)[C@@H](COP(=O)([O-])[O-])O2)c(=O)[nH]1
- NAD(+) [NAD(1−)] (outside): CHEBI:57540; formula C21H26N7O14P2, charge -1; SMILES NC(=O)c1ccc[n+]([C@@H]2O[C@H](COP(=O)([O-])OP(=O)([O-])OC[C@H]3O[C@@H](n4cnc5c(N)ncnc54)[C@H](O)[C@@H]3O)[C@@H](O)[C@H]2O)c1
Right side:
- dGMP [2'-deoxyguanosine 5'-monophosphate(2−)] (outside): CHEBI:57673; formula C10H12N5O7P, charge -2; SMILES Nc1nc2c(ncn2[C@H]2C[C@H](O)[C@@H](COP(=O)([O-])[O-])O2)c(=O)[nH]1
- NAD(+) [NAD(1−)] (inside): CHEBI:57540; formula C21H26N7O14P2, charge -1; SMILES NC(=O)c1ccc[n+]([C@@H]2O[C@H](COP(=O)([O-])OP(=O)([O-])OC[C@H]3O[C@@H](n4cnc5c(N)ncnc54)[C@H](O)[C@@H]3O)[C@@H](O)[C@H]2O)c1
Reaction SMILES (left to right): NC1=NC2=C(N=CN2[C@H]2C[C@H](O)[C@@H](COP(=O)([O-])[O-])O2)C(=O)N1.NC(=O)C1=CC=C[N+]([C@@H]2O[C@H](COP(=O)([O-])OP(=O)([O-])OC[C@H]3O[C@@H](N4C=NC5=C4N=CN=C5N)[C@H](O)[C@@H]3O)[C@@H](O)[C@H]2O)=C1>>NC1=NC2=C(N=CN2[C@H]2C[C@H](O)[C@@H](COP(=O)([O-])[O-])O2)C(=O)N1.NC(=O)C1=CC=C[N+]([C@@H]2O[C@H](COP(=O)([O-])OP(=O)([O-])OC[C@H]3O[C@@H](N4C=NC5=C4N=CN=C5N)[C@H](O)[C@@H]3O)[C@@H](O)[C@H]2O)=C1
Status: approved, transport across a membrane, chemically balanced.

Enzymes curated in Swiss-Prot (2 proteins, 1 organisms):
- Saccharomyces cerevisiae (strain ATCC 204508 / S288c) (Baker's yeast): YEA6, Mitochondrial nicotinamide adenine dinucleotide transporter 2 (P39953; physiological direction left-to-right; experimental; PMID:16291748); YIA6, Mitochondrial nicotinamide adenine dinucleotide transporter 1 (P40556; physiological direction left-to-right; experimental; PMID:16291748)

Literature: PMID:16291748
